beta-exotoxin I transport system permease protein
KEGG ortholog K25147
Symbol: berB

Functional classification
  KEGG Orthology (KO) > Brite Hierarchies > Protein families: signaling and cellular processes > Transporters
  Transporters > ABC transporters, prokaryotic type > ABC-2 type and other transporters > Beta-exotoxin I transporter

Cross-references
  TC: 3.A.1.126.1 3.A.1.126.2

References
  Espinasse S et al. An ABC transporter from Bacillus thuringiensis is essential for beta-exotoxin I production. J Bacteriol 184:5848-54 (2002) doi:10.1128/JB.184.21.5848-5854.2002
